Reaction: GDP D rhamnose + Undecaprenyl diphospho N-acetyl-glucosamine = Rhamnosyl alpha 1 3 N acetyl glucosamine undecaprenyl diphosphate + GMP
Not balanced or not checked.
Compounds:
- GDP D rhamnose (MNXM1093016; biggM:gdpdrhmn)
- Undecaprenyl diphospho N-acetyl-glucosamine (MNXM1363753; biggM:unaga), C63H103NO12P2, charge -2, SMILES CC(=O)NC1C(OP(=O)([O-])OP(=O)([O-])OCC=C(C)CCC=C(C)CCC=C(C)CCC=C(C)CCC=C(C)CCC=C(C)CCC=C(C)CCC=C(C)CCC=C(C)CCC=C(C)CCC=C(C)C)OC(CO)C(O)C1O
- Rhamnosyl alpha 1 3 N acetyl glucosamine undecaprenyl diphosphate (MNXM1094096; biggM:rhma13unaga)
- GMP (MNXM1101285; chebi:58115), C10H12N5O8P, charge -2, SMILES NC1=NC2=C(N=CN2[C@@H]2O[C@H](COP(=O)([O-])[O-])[C@@H](O)[C@H]2O)C(=O)N1

The same reaction in each source database:
- BiGG: GMP C10H12N5O8P + Rhamnosyl alpha 1  3  N acetyl glucosamine undecaprenyl diphosphate = Undecaprenyl diphospho N-acetyl-glucosamine + GDP D rhamnose

Names: Alpha D rhamnosyltransferase WbpZ Pseudomonas specific

Source identifiers: BiGG RHMNT1
MetaNetX MNXR162584
